Reaction: Dihydroneopterin (MNXM1371239) = 6-hydroxymethyl dihydropterin (MNXM728663) + glycolaldehyde (MNXM734590)
Not balanced or not checked.

The same reaction in each source database:
- ModelSEED: Dihydroneopterin = Glycolaldehyde + 6-hydroxymethyl dihydropterin

Names: dihydroneopterin aldolase; DHNPA2

Source identifiers: ModelSEED rxn30011
MetaNetX MNXR179114
